Malonyl-CoA biosynthesis in Escherichia coli (strain K12 / DH10B)

Class: Lipid metabolism

Sub-pathway: malonyl-CoA from acetyl-CoA
Step 1 of 1: Acetyl-coenzyme A carboxylase carboxyl transferase subunit alpha, gene accA (ECDH10B_0165), UniProt B1XD54, EC 2.1.3.15
  N(6)-carboxybiotinyl-L-lysyl-[protein] + acetyl-CoA = N(6)-biotinyl-L-lysyl-[protein] + malonyl-CoA [RHEA:54728]
  Location: Cytoplasm
  Evidence for the pathway: by sequence model
Step 1 of 1: Acetyl-coenzyme A carboxylase carboxyl transferase subunit beta, gene accD (ECDH10B_2478), UniProt B1X927, EC 2.1.3.15
  N(6)-carboxybiotinyl-L-lysyl-[protein] + acetyl-CoA = N(6)-biotinyl-L-lysyl-[protein] + malonyl-CoA [RHEA:54728]
  Cofactors: Zn(2+)
  Location: Cytoplasm
  Function: Component of the acetyl coenzyme A carboxylase (ACC) complex. Biotin carboxylase (BC) catalyzes the carboxylation of biotin on its carrier protein (BCCP) and then the CO(2) group is transferred by the transcarboxylase to acetyl-CoA to form malonyl-CoA.
  Evidence for the pathway: by sequence model
